Pathway: L-valine biosynthesis
Organism: Prochlorococcus marinus (strain NATL1A)

Class: Amino-acid biosynthesis

Sub-pathway: L-valine from pyruvate
Step 2 of 4: Ketol-acid reductoisomerase (NADP(+)), gene ilvC (NATL1_17361), UniProt A2C482, EC 1.1.1.86
  (2R)-2,3-dihydroxy-3-methylbutanoate + NADP(+) = (2S)-2-acetolactate + NADPH + H(+) [RHEA:22068]
  (2R,3R)-2,3-dihydroxy-3-methylpentanoate + NADP(+) = (S)-2-ethyl-2-hydroxy-3-oxobutanoate + NADPH + H(+) [RHEA:13493]
  Cofactors: Mg(2+)
  Evidence for the pathway: by sequence model
